Text mining of the figure suggests these Homo sapiens genes: EGFR, TRPV1, SRC, PDK1, PDK2
Text mining of the figure suggests these Mus musculus genes: Egfr, Trpv1, ras, pc, pk, soc, Src, Pdk1, Pdk2

Caption: TRPV1 induces proliferation through Ca2+ entry, ATP release and membrane P2Y2 receptor activation, and the transactivation of epidermal growth factor receptor (EGFR). Elevated [Ca2+]i and ATP-P2Y2 binding upregulate intracellular IP3 via phospholipase C (PLC); IP3 opens store-operated channels (SOC) and thereby causes Ca2+ release from the ER. Activated P2Y2 receptors also begin the PI3K/Akt pathway, a kinase signaling cascade that ultimately activates Akt. TRPV1 additionally transactivates EGFR; this prompts Ras/Raf/MAPK-ERK kinase (MEK)/extracellular signal-regulated kinase (ERK) signaling, which upregulates ERK 1/2 mitogen-activated protein kinases (MAPK). Akt and ERK 1/2 MAPK promote proliferation through nuclear activity.
Paper: Calcium Entry through TRPV1: A Potential Target for the Regulation of Proliferation and Apoptosis in Cancerous and Healthy Cells. Kevin Zhai, et al. Int J Mol Sci. 2020 Jun;21(11):4177. PMC7312732, F2
Pathway figure: TRPV1 induces proliferation through Ca2+ entry, ATP release and membrane P2Y2 receptor activation, and the transactivation of epidermal growth factor receptor (EGFR)
